PPP1R26
Organism: Homo sapiens
Identifier: Q5T8A7
Protein name: Protein phosphatase 1 regulatory subunit 26

Regulation collected from pathway and interaction resources:
- Binding partners, no direction known: PPP1CA [HINT, SPIKE; PMID 19389623, 15231748]; UTP20 [HPRD, IntAct, Lit-BM-17, SPIKE; PMID 16053918, 17145710]

Intercellular roles and location: intracellular